Pathway figure: Synthetic Formatotrophs for One‐Carbon Biorefinery
Paper: Synthetic Formatotrophs for One‐Carbon Biorefinery. Junho Bang, et al. Adv Sci (Weinh). 2021 Jun;8(12):2100199. PMC8224422, F4

Caption: Metabolic pathways for the production of chemicals from FA and CO2. The metabolic pathways for the production of four chemicals (LA, L‐alanine, L‐serine, and SA), which can be produced from FA and CO2, using the formatotrophic E. coli strain employing the rTHF‐rgcv pathway are shown. The yellow circles represent the chemicals that can be produced from FA and CO2. The values provided in the yellow circle represent the maximum theoretical yield (mol mol FA−1) of the target chemical in the formatotrophic E. coli strain employing the rTHF‐rgcv pathway calculated by GEM simulation. Abbreviations are: SA, succinic acid; LA, lactate; 5‐10‐CH=THF, 5,10‐methenyl THF; 5,10‐CH2—THF, 5,10‐methlylene THF; 10‐CHO—THF, 10‐formyl THF; aceA, isocitrate lyase; aceB, malate synthase; Acetyl‐P, acetyl phosphate; ack, acetate kinase; acn, aconitate hydratase; AKG, α‐ketoglutarate; ald, alanine dehydrogenase; alr, alanine racemase I; dadA, D‐amino acid dehydrogenase; dadX, alanine racemase II; FA, formic acid; fch, 5,10‐CH=THF cyclohydrolase; fdh, formate dehydrogenase; frd, fumarate reductase; ftl, formate‐tetrahydrofolate ligase; fum, fumarase; gcvTHP, gcv complex; gltA, citrate synthase; glyA, serine hydroxymethyltransferase; icd, isocitrate dehydrogenase; ldhA, lactate dehydrogenase; lpd, lipoamide dehydrogenase; mdh, malate dehydrogenase; mtd, 5,10‐CH2—THF dehydrogenase; OAA oxaloacetate; PEP, phosphoenolpyruvate; pfl, pyruvate formate lyase; poxB, pyruvate dehydrogenase; ppc, phosphoenolpyruvate carboxylase; pps, phosphoenolpyruvate synthase; pta, phosphate acetyltransferase; ptsG, PTS system glucose‐specific EIICB component; sda, serine deaminase; sdh, succinate dehydrogenase; sucAB, α‐ketoglutarate dehydrogenase; sucCD, succinyl‐CoA synthetase; THF, tetrahydrofolate.
